CellML model, repository ModelEngineering/ExplorerSB: Weinstein_2000_AE1

Publication: PMID 10894785

This is the CellML description of the Weinstein 2000 quantitative model of AE1 (Cl/HCO3 exchanger)
renal ion transport kidney medullary collecting duct

Component concentrations
  values: HCO3_int = 26 mM, HCO3_ext = 1 mM, Cl_int = 29 mM, Cl_ext = 114 mM
  d(HCO3_int)/dtime = 0
  d(HCO3_ext)/dtime = 1
  d(Cl_int)/dtime = 0
  d(Cl_ext)/dtime = 0